Reaction: 2-Oxoglutarate <-> CO2 + Succinate semialdehyde (SABIO-RK)

Mycobacterium tuberculosis: 2-oxoglutarate decarboxylase (EC 4.1.1.71), kgd (P9WIS5). Source: Variant tricarboxylic acid cycle in Mycobacterium tuberculosis: identification of alpha-ketoglutarate decarboxylase (PMID 16027371).
  2-Oxoglutarate => Succinate semialdehyde + CO2; cofactor Thiamine diphosphate, Mg2+; recombinant; pH 7, 22 °C; Km(2-Oxoglutarate) 0.00048 M, specific enz. activity 1.333e-05 mol s^-1 g^-1, Km(Mg2+) 0.000196 M, concentration(2-Oxoglutarate) 0 to 0.001 M, concentration(Thiamine diphosphate) 0 to 0.0002 M, kcat 1.817 s^-1, Km(Thiamine diphosphate) 1.9e-05 M, concentration(Mg2+) 0 to 0.001 M, concentration(unknown compound) 0.001 M